pyruvate fermentation to (S)-lactate

Source: MetaCyc pathway diagram

Processes:
1. NADH + pyruvate + H+ <=> (S)-lactate + NAD+
   catalysed by: L-lactate dehydrogenase (needs or is activated by glycerol 2-phosphate, 3-phospho-D-glycerate) (inhibited by ATP, oxalate, phosphoenolpyruvate, ADP, NAD+, UTP, GTP); L-lactate dehydrogenase (needs or is activated by β-D-fructose 1,6-bisphosphate); Ldh; lactate dehydrogenase / imidazole-lactate dehydrogenase; Ldh (needs or is activated by NAD+, β-D-fructose 1,6-bisphosphate) (inhibited by D-gluconate 6-phosphate, DHAP, ADP, ATP); Ldh (needs or is activated by β-D-fructose 1,6-bisphosphate) (inhibited by Cd2+, Co2+, Mn2+, Zn2+); Ldh (needs or is activated by β-D-fructose 1,6-bisphosphate) (inhibited by oxamate)

Identifier: PWY-5481
